Relations of Homo sapiens GNPAT in KEGG, through Pathway Commons
These relations were computed from reaction records, so a cited paper may support only one of the underlying steps.

GNPAT catalyses a step that follows the step catalysed by ALDOC [PMID 2996495, 3355497, 4982047, 6284103, 6298387, 6696436 and 7 more]; AWAT2; LPCAT2; SOAT1; TKFC [PMID 4688871, 9536089].
GNPAT catalyses a step that precedes the step catalysed by AACS [PMID 7061490, 8186247, 9459311, 9536089, 10553003, 10843999 and 3 more]; AANAT; AASDHPPT [PMID 8186247, 10553003, 11286508, 12815048]; ACAA1 [PMID 1679347, 3821403, 6766863, 7487879, 7649996, 7775433 and 34 more]; ACAA2 [PMID 9536089, 18371312]; ACAT1 [PMID 5725512, 9536089, 17371050]; ACOT2; ACSL4 [PMID 8186247, 9459311, 9784915, 10479480, 10553003, 10675551 and 8 more]; ACSM5 [PMID 9536089]; ACSS2 [PMID 8186247, 9459311, 9536089, 10553003, 10843999, 12623130]; AGPS [PMID 8186247, 9459311, 9536089]; AKR1B10; ALAS1; ALAS2; ALDH6A1 [PMID 1527093, 9536089, 10947204]; ASAH1; AWAT2; BAAT [PMID 9153233, 9459311, 10092594, 10578051, 10817395, 10884298 and 7 more]; CERS1; CES5A; COASY; CPT1A [PMID 44, 3955080, 7551818, 7977144, 8214594, 8491807 and 31 more]; CPT1B [PMID 44, 3955080, 7551818, 7977144, 8214594, 8491807 and 31 more]; CPT1C [PMID 44, 3955080, 7551818, 7977144, 8214594, 8491807 and 30 more]; CPT2 [PMID 44, 1528846, 3955080, 7551818, 7977144, 8214594 and 31 more].
GNPAT catalyses a step that precedes the step catalysed by DLAT; DLD [PMID 2365818, 3718468, 9536089, 9621512]; DLST; ELOVL6; GCAT; HIBCH; LPCAT2; NAGS; OGDH; OGDHL; PAFAH2; PDHB; PIGW; PPT1; SAT2; SCP2 [PMID 1703300, 8186247, 8656081, 9245689, 9459311, 9536089 and 6 more]; SLC27A5 [PMID 8186247, 9459311, 9536089, 10479480, 10553003, 10749848 and 5 more]; SOAT1; SPTLC1; SUCLA2; SUCLG1; SUCLG2.